PEX16: pathway-derived functional interactions
Reactome functional interaction network. Organism: Homo sapiens.

PEX16 is functionally linked, without direction, to [same complex, shared input] PEX19, PEX3.